MNXR155269: CDP-choline: diacylglycerol choline phosphotransferase (18:1(9Z)/14:0)

Reaction: 1,2-Diacyl-sn-glycerol(18:1(9Z)/14:0) (MNXM1091541) + CDP-choline (MNXM1103046) = Phosphatidylcholine(18:1(9Z)/14:0) (MNXM1093762) + CMP (MNXM1103302)
Not balanced or not checked.
Compounds:
- 1,2-Diacyl-sn-glycerol(18:1(9Z)/14:0) (MNXM1091541; biggM:12dgr1819Z140)
- CDP-choline (MNXM1103046; chebi:58779), C14H25N4O11P2, charge -1, SMILES C[N+](C)(C)CCOP(=O)([O-])OP(=O)([O-])OC[C@H]1O[C@@H](N2C=CC(N)=NC2=O)[C@H](O)[C@@H]1O
- Phosphatidylcholine(18:1(9Z)/14:0) (MNXM1093762; biggM:pc1819Z140)
- CMP (MNXM1103302; chebi:60377), C9H12N3O8P, charge -2, SMILES NC1=NC(=O)N([C@@H]2O[C@H](COP(=O)([O-])[O-])[C@@H](O)[C@H]2O)C=C1

The same reaction in each source database:
- BiGG CHOPT_OLE_MYRS_c (CDP-choline: diacylglycerol choline phosphotransferase (18:1(9Z)/14:0)): CMP C9H12N3O8P + H+ + Phosphatidylcholine(18:1(9Z)/14:0) = CDPcholine C14H25N4O11P2 + 1,2-Diacyl-sn-glycerol(18:1(9Z)/14:0)
